Left side:
- apo-[D-alanyl-carrier protein]: GENERIC:14529; reactive part L-serine residue (CHEBI:29999)
- CoA [coenzyme A(4−)]: CHEBI:57287; formula C21H32N7O16P3S, charge -4; SMILES CC(C)(COP(=O)([O-])OP(=O)([O-])OC[C@H]1O[C@@H](n2cnc3c(N)ncnc32)[C@H](O)[C@@H]1OP(=O)([O-])[O-])[C@@H](O)C(=O)NCCC(=O)NCCS
Right side:
- holo-[D-alanyl-carrier protein]: GENERIC:14102; reactive part O-(pantetheine-4'-phosphoryl)-L-serine residue (CHEBI:64479)
- adenosine 3',5'-bisphosphate [adenosine 3',5'-bismonophosphate(4−)]: CHEBI:58343; formula C10H11N5O10P2, charge -4; SMILES Nc1ncnc2c1ncn2[C@@H]1O[C@H](COP(=O)([O-])[O-])[C@@H](OP(=O)([O-])[O-])[C@H]1O
- H(+) [hydron]: CHEBI:15378; formula H, charge 1; SMILES [H+]
Reaction SMILES (left to right): *N[C@@H](CO)C(*)=O.CC(C)(COP(=O)([O-])OP(=O)([O-])OC[C@H]1O[C@@H](N2C=NC3=C2N=CN=C3N)[C@H](O)[C@@H]1OP(=O)([O-])[O-])[C@@H](O)C(=O)NCCC(=O)NCCS>>*N[C@@H](COP(=O)([O-])OCC(C)(C)[C@@H](O)C(=O)NCCC(=O)NCCS)C(*)=O.NC1=NC=NC2=C1N=CN2[C@@H]1O[C@H](COP(=O)([O-])[O-])[C@@H](OP(=O)([O-])[O-])[C@H]1O.[H+]
Status: approved, chemically balanced.

Literature: PMID:11489886

These participants make up RHEA:56420: apo-[D-alanyl-carrier protein] + CoA = holo-[D-alanyl-carrier protein] + adenosine 3',5'-bisphosphate + H(+)
